Regulated entity: PPARG
Type: protein
Organism: Homo sapiens
Identifier: P37231
Protein name: Peroxisome proliferator-activated receptor gamma

Curated causal relations that act on it:
3-isobutyl-1-methyl-7H-xanthine (small molecule) up-regulates PPARG (indirect).
  Evidence (PMID 11279134; Homo sapiens): The differentiation of 3t3-l1 preadipocytes is regulated in part by a cascade of transcriptional events involving activation of the ccaat/enhancer-binding proteins (c/ebps) and peroxisome proliferator-activated receptor gamma (ppargamma) by dexamethasone (dex), 3-isobutyl-1-methylxanthine (mix), and insulin

3-isobutyl-1-methylxanthine (chemical) up-regulates PPARG (indirect).
  Evidence (PMID 11279134; Homo sapiens): The differentiation of 3t3-l1 preadipocytes is regulated in part by a cascade of transcriptional events involving activation of the ccaat/enhancer-binding proteins (c/ebps) and peroxisome proliferator-activated receptor gamma (ppargamma) by dexamethasone (dex), 3-isobutyl-1-methylxanthine (mix), and insulin

Fatty acid (stimulus) up-regulates PPARG.
  Evidence (PMID 29369787; Homo sapiens): Omega 3 fatty acids and fibrates are considered as natural and pharmacological ligands of PPARα, respectively, that reduce inflammation and arteriosclerosis in cardiovascular system

MAPK14 (Mitogen-activated protein kinase 14) up-regulates PPARG (indirect).
  Evidence (PMID 12589053; Homo sapiens): Specific inhibitors for p38 kinase inhibited bmp2-induced adipocytic differentiation and transcriptional activation of ppargamma, whereas overexpression of smad6 had no effect on transcriptional activity of ppargamma.

PRKACA (cAMP-dependent protein kinase catalytic subunit alpha) up-regulates the activity of PPARG (indirect).
  Evidence (PMID 20638365; Mus musculus, 3T3-L1 cell): Here we showed that cAMP-induced activation of protein kinase A (PKA) and Akt is essential for the transcriptional activation of PPAR-gamma

SREBF1 (Sterol regulatory element-binding protein 1) up-regulates the activity of PPARG (indirect).
  Evidence (PMID 9539737; Mus musculus): Finally, we demonstrate directly that cells expressing ADD1/SREBP1 produce and secrete lipid molecule(s) that bind directly to PPARgamma, displacing the binding of radioactive thiazolidinedione ligands

WNT5B (Protein Wnt-5b) up-regulates PPARG (indirect).
  Evidence (PMID 19577541; Homo sapiens): Wnt5b additionally appears to be a potent enhancer of adipogenic capacity by stimulation of ppargamma

dexamethasone (chemical) up-regulates PPARG (indirect).
  Evidence (PMID 11279134; Homo sapiens): The differentiation of 3t3-l1 preadipocytes is regulated in part by a cascade of transcriptional events involving activation of the ccaat/enhancer-binding proteins (c/ebps) and peroxisome proliferator-activated receptor gamma (ppargamma) by dexamethasone (dex), 3-isobutyl-1-methylxanthine (mix), and insulin

dexamethasone (chemical) increases the expression of PPARG (indirect).
  Evidence (PMID 11279134; Mus musculus): The differentiation of 3t3-l1 preadipocytes is regulated in part by a cascade of transcriptional events involving activation of the ccaat/enhancer-binding proteins (c/ebps) and peroxisome proliferator-activated receptor gamma (ppargamma) by dexamethasone (dex), 3-isobutyl-1-methylxanthine (mix), and insulin

mTORC1 (complex: MTOR, RPTOR, DEPTOR, AKT1S1, MLST8) increases the expression of PPARG (indirect).
  Evidence (PMID 19593385; Mus musculus): Activation of mTORC1 causes a robust increase in the mRNA and protein expression of peroxisome proliferator-activated receptor gamma (PPARgamma), which is the master transcriptional regulator of adipocyte differentiation.

ASXL2 (Putative Polycomb group protein ASXL2) up-regulates the activity of PPARG by binding.
  Evidence (PMID 21047783; Homo sapiens): ASXL2, which does not bind HP1, promotes differentiation by binding to PPARγ and increasing the level of methylated H3K4, leading to the elevation of PPARγ activity. Our genome-wide analysis confirmed the physiological roles of ASXL1 and ASXL2 in adipogenesis at the molecular level, supporting the hypothesis that ASXL1 is an authentic corepressor of PPARγ, whereas ASXL2 is a PPARγ coactivator, and that together ASXL1 and ASXL2 fine-tune adipogenesis via differential regulation of PPARγ.

MAP2K2 (Dual specificity mitogen-activated protein kinase kinase 2) up-regulates PPARG by binding.
  Evidence (PMID 18596912; Homo sapiens): The genomic activity of ppargamma is modulated, in addition to ligand binding, by phosphorylation of a serine residue by mapks, such as extracellular signal-regulated protein kinases-1/2 (erk-1/2), or by nucleocytoplasmic compartmentalization through the erk activators mapk kinases-1/2 (mek-1/2). These mapks phosphorylate (in humans) ser 84 in the ppargamma1 and ser 114 in ppargamma2 isoform.

MAPK7 (Mitogen-activated protein kinase 7) up-regulates the activity of PPARG by binding.
  Evidence (PMID 16835228; Homo sapiens, endothelial cell): In endothelial cells, flow-mediated activation of ERK5 has been shown to lead to activation of PPAR gamma by direct binding to the hinge-helix region of PPAR gamma

MEK1/2 (protein family: MAP2K2, MAP2K1) up-regulates PPARG by binding.
  Evidence (PMID 18596912; Homo sapiens): The genomic activity of ppargamma is modulated, in addition to ligand binding, by phosphorylation of a serine residue by mapks, such as extracellular signal-regulated protein kinases-1/2 (erk-1/2), or by nucleocytoplasmic compartmentalization through the erk activators mapk kinases-1/2 (mek-1/2). These mapks phosphorylate (in humans) ser 84 in the ppargamma1 and ser 114 in ppargamma2 isoform.

NCOA2 (Nuclear receptor coactivator 2) up-regulates PPARG by binding.
  Evidence (PMID 18584035; Homo sapiens): Collectively, our data provide the first evidence that erbeta-deficiency protects against diet-induced ir and glucose intolerance which involves an augmented ppargamma signaling in adipose tissue. Moreover, our data suggest that the coactivators src1 and tif2 are involved in this interaction.

NCOA4 (Nuclear receptor coactivator 4) up-regulates PPARG by binding.
  Evidence (PMID 10347167; Homo sapiens): Identification of ara70 as a ligand-enhanced coactivator for the peroxisome proliferator-activated receptor gamma. / ppargamma and ara70 interact in the absence of the ppargamma ligand 15-deoxy-delta12,14-prostaglandin j2, although the addition of exogenous ligand enhances this interaction.

PRDM16 (Histone-lysine N-methyltransferase PRDM16) up-regulates PPARG by binding.
  Evidence (PMID 18719582; Homo sapiens, myoblast, muscle, skeletal muscle; _activating its transcriptional function): Prdm16 stimulates brown adipogenesis by binding to ppar-gamma (peroxisome-proliferator-activated receptor-gamma) and activating its transcriptional function

RXR (protein family: RXRA, RXRB, RXRG) up-regulates the activity of PPARG by binding.
  Evidence (PMID 11237216; Homo sapiens): Although the three ppar subtypes are closely related and bind to similar dna response elements as heterodimers with the 9-cis retinoic acid receptor rxr, each subserves a distinct physiology

RXRA (Retinoic acid receptor RXR-alpha) up-regulates PPARG by binding.
  Evidence (PMID 11237216; Homo sapiens): Although the three ppar subtypes are closely related and bind to similar dna response elements as heterodimers with the 9-cis retinoic acid receptor rxr, each subserves a distinct physiology

RXRB (Retinoic acid receptor RXR-beta) up-regulates PPARG by binding.
  Evidence (PMID 11237216; Homo sapiens): Although the three ppar subtypes are closely related and bind to similar dna response elements as heterodimers with the 9-cis retinoic acid receptor rxr, each subserves a distinct physiology
  Evidence (PMID 10882139; Homo sapiens): The nuclear receptor ppargamma/rxralpha heterodimer regulates glucose and lipid homeostasis

15(S)-HETE (small molecule) up-regulates the activity of PPARG by chemical activation.
  Evidence (PMID 12517954; Homo sapiens): 15(S)-HETE is a ligand for PPARγ in IL-4-stimulated A549 cells

Monobutylphthalate (chemical) up-regulates the activity of PPARG by chemical activation.
  Evidence (PMID 16326050; Homo sapiens, breast cell line): Mono(2-ethylhexyl)phthalate and mono-n-butyl phthalate activation of peroxisome proliferator activated-receptors alpha and gamma in breast

mono(2-ethylhexyl) phthalate (chemical) up-regulates the activity of PPARG by chemical activation.
  Evidence (PMID 19433246; Homo sapiens): Phthalates are true ligands of PPARs. Mono-ethyl-hexyl-phthalate (MEHP), a metabolite of the widespread plasticizer di-ethyl-hexyl-phthalate (DEHP), has been found in exposed organisms and interacts with all three PPARs. A thorough analysis of its interactions with PPARgamma identified MEHP as a selective PPARgamma modulator, and thus a possible contributor to the obesity epidemic.
  Evidence (PMID 16326050; in vitro): Mono(2-ethylhexyl)phthalate and mono-n-butyl phthalate activation of peroxisome proliferator activated-receptors alpha and gamma in breast
  Evidence (PMID 27551952; Chlorocebus aethiops, COS-1 cell): MEHP and MiNP exhibit potent activation of hCAR2 and hPXR with higher affinities for these receptors than for the hPPARs. The rank order potency for MEHP and MiNP was hCAR2 > hPXR > hPPARs.

monoisononyl phthalate (chemical) up-regulates the activity of PPARG by chemical activation.
  Evidence (PMID 27551952; Chlorocebus aethiops, COS-1 cell): MEHP and MiNP exhibit potent activation of hCAR2 and hPXR with higher affinities for these receptors than for the hPPARs. The rank order potency for MEHP and MiNP was hCAR2 > hPXR > hPPARs.

perfluorooctane-1-sulfonic acid (chemical) up-regulates the activity of PPARG by chemical activation.
  Evidence (PMID 16731579; Mus musculus, 3T3-L1 cell): Taken together, these data show that of the NRs studied, PPARα is the most likely target of PFOA and PFOS, although PPARγ is also activated to some extent.

perfluorooctanoic acid (chemical) up-regulates the activity of PPARG by chemical activation.
  Evidence (PMID 16731579; Mus musculus, 3T3-L1 cell): Taken together, these data show that of the NRs studied, PPARα is the most likely target of PFOA and PFOS, although PPARγ is also activated to some extent.

rosiglitazone (chemical) up-regulates the activity of PPARG by chemical activation.
  Evidence (PMID 7768881; Chlorocebus aethiops): An antidiabetic thiazolidinedione is a high affinity ligand for peroxisome proliferator-activated receptor gamma (PPAR gamma)

PPM1B (Protein phosphatase 1B) up-regulates the activity of PPARG by dephosphorylation.
  Evidence (PMID 23320500; Homo sapiens): Furthermore we show that PPM1B can directly dephosphorylate PPARgamma, both in intact cells and in vitro. In addition PPM1B increases PPARγ-mediated transcription via dephosphorylation of Ser(112). The serine/threonine phosphatase PPM1B (PP2Cbeta) selectively modulates PPARgamma activity.

ABL1 (Tyrosine-protein kinase ABL1) up-regulates the quantity of PPARG by phosphorylation at Tyr78 (SSISTPHyEDIPFTR), Tyr102 (YDLKLQEyQSAIKVE).
  Evidence (PMID 25368164; Mus musculus): We show that the tyrosine kinase Abelson murine leukemia viral oncogene (cAbl) is an adipogenic key regulator. c-Abl promotes adipogenesis by phosphorylation and subsequent stabilization of PPARγ.

ERK1/2 (protein family: MAPK3, MAPK1) up-regulates the activity of PPARG by phosphorylation at Ser112 (AIKVEPAsPPYYSEK).
  Evidence (PMID 11733495; Homo sapiens): Moreover, the inhibition of erks 1 and 2 with a mek inhibitor, u1026, lead to an inhibition in the decay of ppargamma proteins, indicating that serine phosphorylation influences the degradation of ppargamma in fat cells.

ERK1/2 (protein family: MAPK3, MAPK1) increases the expression of PPARG by phosphorylation.
  Evidence (PMID 12270934; Mus musculus, 3T3-L1 cell): Our results suggest that activation of the MEK/ERK signaling pathway during the initial 12 h of adipogenesis enhances the activity of factors that regulate both C/EBPalpha and PPARgamma expression.

BMP7 (Bone morphogenetic protein 7) increases the expression of PPARG by transcriptional regulation (indirect).
  Evidence (PMID 18719589; Mus musculus): Bmp7 activates a full program of brown adipogenesis including induction of early regulators of brown fat fate prdm16 (pr-domain-containing 16;ref. 4) and pgc-1alpha (peroxisome proliferator-activated receptor-gamma (ppargamma) coactivator-1alpha;ref. 5), increased expression of the brown-fat-defining marker uncoupling protein 1 (ucp1) and adipogenic transcription factors ppargamma and ccaat/enhancer-binding proteins (c/ebps), and induction of mitochondrial biogenesis via p38 mitogen-activated protein (map) kinase-(also known as mapk14) and pgc-1-dependent pathways

CEBPB (CCAAT/enhancer-binding protein beta) up-regulates the quantity of PPARG by transcriptional regulation.
  Evidence (PMID 16431920; Mus musculus): These data suggest that c/CEBP beta activates a single unified pathway of adipogenesis involving its stimulation of PPARgamma expression, which then activates C/EBP alpha expression by dislodging HDAC1 from the promoter for degradation in the proteasome
  Evidence (PMID 7557387; Mus musculus): Induction of C/EBP beta DNA-binding activity in NIH-3T3 beta 2 cells exposed to dexamethasone in the presence of insulin and fetal bovine serum activates the expression of an adipocyte-specific nuclear hormone receptor, PPAR gamma, that stimulates the conversion of these fibroblasts into committed preadipocytes

CEBPD (CCAAT/enhancer-binding protein delta) increases the expression of PPARG by transcriptional regulation (indirect).
  Evidence (PMID 10649448; Mus musculus, 3T3-L1 cell): We conclude that glucocorticoid-induced adipogenesis from bone marrow stromal cells is mediated through a reaction cascade in which dexamethasone transcriptionally activates C/EBPdelta; C/EBPdelta then binds to PPARgamma2 promoter and transactivates PPARgamma2 gene expression.

CREBL2 (cAMP-responsive element-binding protein-like 2) increases the expression of PPARG by transcriptional regulation (indirect).
  Evidence (PMID 21728997; Mus musculus, 3T3-L1 cell): Accordingly, the results of QPCR and immunoblot analysis showed that during adipogenesis, both the mRNA (Figures 4D and 4E) and protein (Figure 4F) levels of PPARγ , as well as C/EBPα, in 3T3-L1 preadipocytes transfected with either siCREBL2-1 or siCREBL2-2 were significantly decreased compared with the control (P < 0.05), suggesting that knockdown of CREBL2 protein suppress 3T3-L1 preadipocyte differentiation via inhibition of PPARγ and C/EBPα expression.

E2F1 (Transcription factor E2F1) increases the expression of PPARG by transcriptional regulation (indirect).
  Evidence (PMID 12110166; Homo sapiens): We show here that e2f1 induces ppar gamma transcription during clonal expansion, whereas e2f4 represses pparg amma expression during terminal adipocyte differentiation

E2F1 (Transcription factor E2F1) up-regulates PPARG by transcriptional regulation (indirect).
  Evidence (PMID 12110166; Homo sapiens; During clonal expansion): We show here that e2f1 induces ppar gamma transcription during clonal expansion, whereas e2f4 represses pparg amma expression during terminal adipocyte differentiation

FGFR2 (Fibroblast growth factor receptor 2) increases the expression of PPARG by transcriptional regulation (indirect).
  Evidence (PMID 17543283; Homo sapiens): Furthermore, in cultures receiving FGF-2 before adipogenic induction, mRNA expression of peroxisome proliferator-activated receptor gamma (PPARgamma), a key transcription factor in adipogenesis, was upregulated.

INS (Insulin) increases the expression of PPARG by transcriptional regulation (indirect).
  Evidence (PMID 11279134; Mus musculus, 3T3-L1 cell): The differentiation of 3t3-l1 preadipocytes is regulated in part by a cascade of transcriptional events involving activation of the ccaat/enhancer-binding proteins (c/ebps) and peroxisome proliferator-activated receptor gamma (ppargamma) by dexamethasone (dex), 3-isobutyl-1-methylxanthine (mix), and insulin

KLF15 (Krueppel-like factor 15) increases the expression of PPARG by transcriptional regulation (indirect).
  Evidence (PMID 15664998; Mus musculus, 3T3-L1 cell): Moreover, KLF15 and C/EBPalpha acted synergistically to increase the activity of the PPARgamma2 gene promoter in 3T3-L1 adipocytes.

KLF5 (Krueppel-like factor 5) up-regulates PPARG by transcriptional regulation (indirect).
  Evidence (PMID 16054042; Mus musculus): Klf5 expression is induced by c/ebpbeta and delta. KLF5, in turn, acts in concert with c/ebpbeta/delta to activate the ppargamma2 promoter.

NOTCH1 (Neurogenic locus notch homolog protein 1) increases the expression of PPARG by transcriptional regulation (indirect).
  Evidence (PMID 12107827; Homo sapiens, skin): Addition of jag-1 peptide induced ikkalpha mediated nf-kappab activation, as well as increased ppargamma expression.

NR3C1 (Glucocorticoid receptor) up-regulates the quantity of PPARG by transcriptional regulation (indirect).
  Evidence (PMID 8754811; Mus musculus, 3T3-L1 cell): Induction of peroxisome proliferator-activated receptor gamma during the conversion of 3T3 fibroblasts into adipocytes is mediated by C/EBPbeta, C/EBPdelta, and glucocorticoids. The dose of DEX required to promote maximal expression of PPARg mRNA is approximately 10 nM, which is within the range of the Kd for the association of DEX with the glucocorticoid receptor in 3T3-L1 cells.

NR3C1 (Glucocorticoid receptor) increases the expression of PPARG by transcriptional regulation (indirect).
  Evidence (PMID 11279134; Mus musculus, 3T3-L1 cell): The differentiation of 3T3-L1 preadipocytes is regulated in part by a cascade of transcriptional events involving activation of the CCAAT/enhancer-binding proteins (C/EBPs) and peroxisome proliferator-activated receptor gamma (PPARgamma) by dexamethasone (DEX), 3-isobutyl-1-methylxanthine (MIX), and insulin
  Evidence (PMID 27777311; Mus musculus, preadipocyte cell line): We observed GR binding on or near Cebpβ, Cebpδ, Klf5, Klf9, Cebpα, and Pparγ gene loci at 4 h but not at 0 h of adipogenesis. Thus, at least one of the mechanisms by which GR promotes adipogenesis in culture is by directly activating the expression of multiple adipogenic TFs.
  Evidence (PMID 10649448; Mus musculus, 3T3-L1 cell): The dose of DEX required to promote maximal expression of PPARg mRNA is approximately 10 nM, which is within the range of the Kd for the association of DEX with the glucocorticoid receptor in 3T3-L1 cells

SMAD1 (SMAD family member 1) increases the expression of PPARG by transcriptional regulation (indirect).
  Evidence (PMID 12589053; Mus musculus, C3H10T1/2 cell): Overexpression of smad6, a natural antagonist for smad1, blocked ppargamma expression and adipocytic differentiation induced by bmp2

SMAD1/4 (complex: SMAD4, SMAD1) increases the expression of PPARG by transcriptional regulation (indirect).
  Evidence (PMID 18854943; Homo sapiens): This Smad1/4 complex can directly interact with Shn-2 and C/EBP a on the PPAR g promoter thus, resulting in the transcriptional activation of PPAR g
  Evidence (PMID 12589053; Homo sapiens, C3H10T1/2 cell): Overexpression of Smad6, a natural antagonist for Smad1, blocked PPARgamma expression and adipocytic differentiation induced by BMP2

SOX6 (Transcription factor SOX-6) increases the expression of PPARG by transcriptional regulation (indirect).
  Evidence (PMID 26893351; Homo sapiens, mesenchymal stem cell): We found that SOX6 regulates adipogenesis in vertebrate species by activating adipogenic regulators including PPARγ, C/EBPα and MEST

STAT6 (Signal transducer and activator of transcription 6) increases the expression of PPARG by transcriptional regulation (indirect).
  Evidence (PMID 20508200; Homo sapiens, macrophage): Phosphorylated STAT6 dimerizes and translocates to the nucleus where it induces the expression of its target genes, including markers (Arg1, Chi3l3, Mrc1, Mgl1, and Retnla) and regulators (Pparalpha, Ppargamma and PGC-1?) of alternative activation.

TFEB (Transcription factor EB) increases the expression of PPARG by transcriptional regulation (indirect).
  Evidence (PMID 33176151): Notably, TFEB regulates genes involved in several steps of lipid catabolism, which occur in different cellular compartments, such as the transport of fatty acid chains across the plasma membrane (for example, Cd36 and Fabps), and the β-oxidation of FFA in mitochondria (for example, Cpt1, Crat, Acadl, Acads and Hdad) and in peroxisomes (Cyp4a genes).

NEDD4 (E3 ubiquitin-protein ligase NEDD4) up-regulates the activity of PPARG by ubiquitination.
  Evidence (PMID 27917940; Homo sapiens): First, NEDD4 interacts with and ubiquitinates PPARgamma. NEDD4 increases PPARgamma stability through the inhibition of its proteasomal degradation.

TRIM23 (E3 ubiquitin-protein ligase TRIM23) stabilizes PPARG by ubiquitination.
  Evidence (PMID 25905670; Homo sapiens): In this study, we showed that TRIM23 mediates atypical polyubiquitin conjugation including M1- and K27 linked ubiquitin chains to PPARgamma and that ubiquitination of PPARgamma by TRIM23 causes reduced recognition of PPARgamma by 26S proteasome.

CTNNB1 (Catenin beta-1) down-regulates PPARG (indirect).
  Evidence (PMID 10937998; Homo sapiens, myoblast): Wnt-10b, is a molecular switch that governs adipogenesis. Wnt signaling maintains preadipocytes in an undifferentiated state through inhibition of the adipogenic transcription factors ccaat/enhancer binding protein alpha (c/ebpalpha) and peroxisome proliferator- activated receptor gamma (ppargamma).

FZD1 (Frizzled-1) down-regulates PPARG (indirect).
  Evidence (PMID 10937998; Homo sapiens, myoblast): Wnt signaling maintains preadipocytes in an undifferentiated state through inhibition of the adipogenic transcription factors ccaat/enhancer binding protein alpha (c/ebpalpha) and peroxisome proliferator- activated receptor gamma (ppargamma)

FZD2 (Frizzled-2) down-regulates PPARG (indirect).
  Evidence (PMID 10937998; Homo sapiens, myoblast): Wnt signaling maintains preadipocytes in an undifferentiated state through inhibition of the adipogenic transcription factors ccaat/enhancer binding protein alpha (c/ebpalpha) and peroxisome proliferator- activated receptor gamma (ppargamma)

FZD5 (Frizzled-5) down-regulates PPARG (indirect).
  Evidence (PMID 10937998; Homo sapiens): Wnt signaling maintains preadipocytes in an undifferentiated state through inhibition of the adipogenic transcription factors ccaat/enhancer binding protein alpha (c/ebpalpha) and peroxisome proliferator- activated receptor gamma (ppargamma)

GATA2 (Endothelial transcription factor GATA-2) down-regulates the activity of PPARG.
  Evidence (PMID 20510530; Homo sapiens): GATA2 interacts directly with PPARG and C/EBP a , which may deplete PPARG involved in the promotion of adipogenesis

GLI2 (Transcription activator GLI2) down-regulates PPARG (indirect).
  Evidence (PMID 29205155; mammary epithelial cell): Molecularly, Gli2 is the principle transcription factor in the Gli family to mediate the anti-adipogenic and anti-lipogenic effects of Hh signaling

IL15RA (Interleukin-15 receptor subunit alpha) down-regulates the activity of PPARG (indirect).
  Evidence (PMID 30029643; Homo sapiens): In addition, level of mRNAs encoding C/EBPa, PPARg and FABP4, the classic adipogenic markers, was significantly lower in samples administrated with IL-15

SETDB1/NLK/CHD7 (complex: SETDB1, CHD7, NLK) down-regulates the activity of PPARG (indirect).
  Evidence (PMID 21952300; Mus musculus): The non-canonical WNT ligand WNT5A activates the histone methyltransferase SET domain bifurcated 1 (SETDB1). SETDB1 forms a complex with chromodomain helicase DNA-binding 7 (CHD7) and NEMO-like kinase (NLK) to inhibit the ability of PPARγ to transcriptionally activate its downstream metabolic target genes in the MSC cell line ST2 and in 3T3-L1 cells

SMAD3/SMAD4 (complex: SMAD3, SMAD4) down-regulates the activity of PPARG (indirect).
  Evidence (PMID 17139329; Homo sapiens): Phosphorylation of receptor-regulated SMADs (for example, SMAD1 or SMAD3) stimulates dimer formation with SMAD4 and translocation to the nucleus, where the SMADs regulate the transcription of target gene SMAD3 binds to C/EBPs and inhibits their transcriptional activity, including their ability to transactivate the Pparg2 promoter

STAT6 (Signal transducer and activator of transcription 6) down-regulates the activity of PPARG (indirect).
  Evidence (PMID 24948596; Mus musculus): IL-4 was shown to inhibit lipid accumulation in adipose tissue by a mechanism that includes activation of Stat6, which suppresses PPARα transcriptional activity

ASXL1 (Polycomb group protein ASXL1) down-regulates the activity of PPARG by binding.
  Evidence (PMID 21047783; Homo sapiens): Our genome-wide analysis confirmed the physiological roles of ASXL1 and ASXL2 in adipogenesis at the molecular level, supporting the hypothesis that ASXL1 is an authentic corepressor of PPARγ, whereas ASXL2 is a PPARγ coactivator, and that together ASXL1 and ASXL2 fine-tune adipogenesis via differential regulation of PPARγ.

CTNNB1 (Catenin beta-1) down-regulates the activity of PPARG by binding.
  Evidence (PMID 16847334; Mus musculus, corneal fibroblast cell line): Oncogenic beta-catenin resists proteasomal degradation by inhibiting PPARgamma activity, which requires its TCF/LEF binding domain

WWTR1 (WW domain-containing transcription regulator protein 1) down-regulates PPARG by binding.
  Evidence (PMID 22153608; Homo sapiens): Kmp also enhanced the association of taz with ppar_, thereby suppressing the gene transcription of ppar_ targets and resulting in diminished adipocyte differentiation.

2,5-dichloro-N-(2-methyl-4-nitrophenyl)benzenesulfonamide (chemical) down-regulates the activity of PPARG by chemical inhibition.
  Evidence (PMID 27489280; Homo sapiens, HuH-7 cell): We performed reporter assays to examine the effect of NeoB on the transcriptional activity of specific nuclear hormone receptors, including PPARs, retinoic acid receptor (RAR), ER, and LXR, in uninfected Huh7-25 cells (Fig. 3A). NeoB did not have a significant effect [...] in contrast to the transcriptional repression by known antagonists as positive controls (GW6471, GSK0660, FH535, Ro41-5253, and 4-hydroxytamoxifen) (Fig. 3A)

BCR (Breakpoint cluster region protein) down-regulates the activity of PPARG by phosphorylation at Ser112 (AIKVEPAsPPYYSEK).
  Evidence (PMID 19023129; Homo sapiens): Overexpression of Bcr WT inhibited PPARgamma transcriptional activity (XREF_FIG). Point-mutation and in vitro kinase analysis showed that PPARγ was phosphorylated by Bcr at serine 82.

CDK5 (Cyclin-dependent kinase 5) down-regulates the activity of PPARG by phosphorylation at Ser273 (TGKTTDKsPFVIYDM).
  Evidence (PMID 25827822; Homo sapiens): CDK5 in turn phosphorylates PPARgamma at Ser273 and prevents the transcription of specific PPARgamma target genes that have anti-diabetic effects .

EGFR (Epidermal growth factor receptor) destabilizes PPARG by phosphorylation at Tyr102 (YDLKLQEyQSAIKVE).
  Evidence (PMID 26718225; Homo sapiens): Here, we found that nuclear EGFR induced phosphorylation of PPARγ at Tyr-74 leading to PPARγ ubiquitination and degradation by mouse double minute 2 (MDM2) ubiquitin ligase.

MAPK1 (Mitogen-activated protein kinase 1) destabilizes PPARG by phosphorylation at Ser112 (AIKVEPAsPPYYSEK).
  Evidence (PMID 11733495; Homo sapiens): Moreover, the inhibition of erks 1 and 2 with a mek inhibitor, u1026, lead to an inhibition in the decay of ppargamma proteins, indicating that serine phosphorylation influences the degradation of ppargamma in fat cells.

MAPK1 (Mitogen-activated protein kinase 1) down-regulates PPARG by phosphorylation.
  Evidence (PMID 18596912; Homo sapiens): The genomic activity of ppargamma is modulated, in addition to ligand binding, by phosphorylation of a serine residue by mapks, such as extracellular signal-regulated protein kinases-1/2 (erk-1/2), or by nucleocytoplasmic compartmentalization through the erk activators mapk kinases-1/2 (mek-1/2). These mapks phosphorylate (in humans) ser 84 in the ppargamma1 and ser 114 in ppargamma2 isoform

MAPK3 (Mitogen-activated protein kinase 3) destabilizes PPARG by phosphorylation at Ser112 (AIKVEPAsPPYYSEK).
  Evidence (PMID 11733495; Homo sapiens): Moreover, the inhibition of erks 1 and 2 with a mek inhibitor, u1026, lead to an inhibition in the decay of ppargamma proteins, indicating that serine phosphorylation influences the degradation of ppargamma in fat cells.

MAPK8 (Mitogen-activated protein kinase 8) down-regulates the activity of PPARG by phosphorylation at Ser112 (AIKVEPAsPPYYSEK).
  Evidence (PMID 9030579; Homo sapiens): The a/b domain of human ppargamma1 was phosphorylated in vivo, and this was abolished either by mutation of serine 84 to alanine (s84a) or coexpression of a phosphoprotein phosphatase. In vitro, this domain was phosphorylated by erk2 and jnk, and this was markedly reduced in the s84a mutant. Thus, phosphorylation of a mitogen-activated protein kinase site in the a/b region of ppargamma inhibits both ligand-independent and ligand-dependent transactivation functions.

miR-130a (microRNA) down-regulates the quantity of PPARG by post transcriptional regulation.
  Evidence (PMID 24057258; Homo sapiens): MiR-142-3p downregulated MLL-AF4 expression in the RS4;11 leukemic cell line. the downregulation of MLL-AF4 by ectopically expressed miR-142-3p reduced the expression of MLL-AF4 downstream target genes, including HOXA7, HOXA9, and HOXA10, which may contribute to miR-142-3p-induced apoptosis and growth inhibition.

miR-27a (microRNA) down-regulates the quantity of PPARG by post transcriptional regulation (indirect).
  Evidence (PMID 26344767; Mus musculus): We also found that miR-199a expression and blockade (see below for details) potentiated and attenuated, respectively, the phosphorylation levels in neurons of S6 ribosomal protein, which signify the activation of mTOR signaling, indicating that miR-199a positively regulates mTOR signaling activity

miR-27b (microRNA) down-regulates the quantity of PPARG by post transcriptional regulation.
  Evidence (PMID 26239616; Rattus norvegicus): Overexpression of miR-132 significantly reduced the expression levels of MeCP2, at both the mRNA and protein level, whereas downregulation of miR-132 increased the mRNA and protein expression levels of MeCP2

Gbeta (protein family: GNB5, GNB3, GNB1, GNB2, GNB4) down-regulates the activity of PPARG by relocalization.
  Evidence (PMID 18596912; Homo sapiens; inferred from 70% family members): The genomic activity of ppargamma is modulated, in addition to ligand binding, by phosphorylation of a serine residue by mapks, such as extracellular signal-regulated protein kinases-1/2 (erk-1/2), or by nucleocytoplasmic compartmentalization through the erk activators mapk kinases-1/2 (mek-1/2). These mapks phosphorylate (in humans) ser 84 in the ppargamma1 and ser 114 in ppargamma2 isoform

MAPK1 (Mitogen-activated protein kinase 1) down-regulates PPARG by relocalization.
  Evidence (PMID 18596912; Homo sapiens): The genomic activity of ppargamma is modulated, in addition to ligand binding, by phosphorylation of a serine residue by mapks, such as extracellular signal-regulated protein kinases-1/2 (erk-1/2), or by nucleocytoplasmic compartmentalization through the erk activators mapk kinases-1/2 (mek-1/2). These mapks phosphorylate (in humans) ser 84 in the ppargamma1 and ser 114 in ppargamma2 isoform

MAPK3 (Mitogen-activated protein kinase 3) down-regulates the activity of PPARG by relocalization.
  Evidence (PMID 18596912; Homo sapiens): The genomic activity of ppargamma is modulated, in addition to ligand binding, by phosphorylation of a serine residue by mapks, such as extracellular signal-regulated protein kinases-1/2 (erk-1/2), or by nucleocytoplasmic compartmentalization through the erk activators mapk kinases-1/2 (mek-1/2). These mapks phosphorylate (in humans) ser 84 in the ppargamma1 and ser 114 in ppargamma2 isoform

E2F4 (Transcription factor E2F4) down-regulates PPARG by transcriptional regulation (indirect).
  Evidence (PMID 12110166; Homo sapiens; During terminal adipocyte differentiation): we show here that e2f1 induces ppar gamma transcription during clonal expansion, whereas e2f4 represses pparg amma expression during terminal adipocyte differentiation

E2F4 (Transcription factor E2F4) represses the expression of PPARG by transcriptional regulation (indirect).
  Evidence (PMID 12110166; Homo sapiens): We show here that e2f1 induces ppar gamma transcription during clonal expansion, whereas e2f4 represses pparg amma expression during terminal adipocyte differentiation

EGR1 (Early growth response protein 1) represses the expression of PPARG by transcriptional regulation.
  Evidence (PMID 29212876; Homo sapiens, pulmonary artery smooth muscle cell): Previous studies have reported that the PPARγ proximal promoter contains an overlapping binding site for Egr-1, which is involved in the down-regulation of PPARγ. In the present study, we have provided direct evidence that leptin causes PPARγ reduction in primary cultured PASMC; this effect is coupled to leptin-induced ERK1/2 activation and subsequent induction of Egr-1, which further down-regulates PPARγ expression and results in PASMC proliferation. The present study confirmed that ERK1/2 signaling cascade mediated leptin-induced PPARγ reduction by up-regulation of Egr-1 in PASMC.

ESR1 (Estrogen receptor) represses the expression of PPARG by transcriptional regulation.
  Evidence (PMID 16144913; Homo sapiens, breast cancer cell, MCF-7 cell, HeLa cell): Our data show for the first time that eralpha binds to ppar response element and represses its transactivation

FOXO (protein family: FOXO6, FOXO3, FOXO4, FOXO1) represses the expression of PPARG by transcriptional regulation (indirect).
  Evidence (PMID 16670091; Rattus norvegicus): FOXO1 coexpression dose-dependently repressed transcription from either the PPARgamma 1 or PPARgamma2 promoter reporter by 65%, whereas insulin (100 nm, 20-24 h) either partially or completely reversed this effect.

FOXO1 (Forkhead box protein O1) represses the expression of PPARG by transcriptional regulation (indirect).
  Evidence (PMID 16670091; Rattus norvegicus): FOXO1 coexpression dose-dependently repressed transcription from either the PPARgamma 1 or PPARgamma2 promoter reporter by 65%, whereas insulin (100 nm, 20-24 h) either partially or completely reversed this effect.

GATA2 (Endothelial transcription factor GATA-2) down-regulates the quantity of PPARG by transcriptional regulation.
  Evidence (PMID 19772889; Homo sapiens): These findings indicate that fatty marrow replacement in AA patients can be explained by downregulation of GATA-2 and overexpression of PPARgamma in MSCs. Decreased expression of GATA-2 might be responsible for the pathogenesis and development of the clinical features of the disease.

GATA3 (Trans-acting T-cell-specific transcription factor GATA-3) down-regulates PPARG by transcriptional regulation (indirect).
  Evidence (PMID 15632071; Homo sapiens): Constitutive expression of both gata-2 and gata-3 suppressed adipocyte differentiation, partially through direct binding to the peroxisome proliferator-activated receptor gamma (ppargamma) promoter and suppression of its basal activity

GATA3 (Trans-acting T-cell-specific transcription factor GATA-3) represses the expression of PPARG by transcriptional regulation (indirect).
  Evidence (PMID 15632071; Mus musculus): Constitutive expression of both gata-2 and gata-3 suppressed adipocyte differentiation, partially through direct binding to the peroxisome proliferator-activated receptor gamma (ppargamma) promoter and suppression of its basal activity

HES1 (Transcription factor HES-1) represses the expression of PPARG by transcriptional regulation.
  Evidence (PMID 14614508; Homo sapiens, liver): CREB inhibits hepatic PPAR-gamma expression in the fasted state by stimulating the expression of the Hairy Enhancer of Split (HES-1) gene, a transcriptional repressor that is shown here to be a mediator of fasting lipid metabolism in vivo
  Evidence (PMID 14614508; Homo sapiens, Hep-G2 cell): Overexpression of HES-1 fully repressed PPAR-g even in the presence of the ACREB inhibitor, showing that HES-1 acts downstream of CREB

KDM2B (Lysine-specific demethylase 2B) represses the expression of PPARG by transcriptional regulation (indirect).
  Evidence (PMID 25533466; Mus musculus, 3T3-L1 cell): We concluded that FBXL10 recruits the noncanonical PRC1 complex to directly repress Cdk1, Uhrf1, and Pparg that may account for the FBXL10-mediated inhibition of adipogenesis.

KLF2 (Krueppel-like factor 2) down-regulates PPARG by transcriptional regulation (indirect).
  Evidence (PMID 12426306; Homo sapiens): Constitutive overexpression of klf2 but not klf15 potently inhibits peroxisome proliferator-activated receptor-gamma (ppargamma) expression with no effect on the upstream regulators c/ebpbeta and c/ebpdelta.

KLF2 (Krueppel-like factor 2) represses the expression of PPARG by transcriptional regulation (indirect).
  Evidence (PMID 12426306; Homo sapiens): Constitutive overexpression of klf2 but not klf15 potently inhibits peroxisome proliferator-activated receptor-gamma (ppargamma) expression with no effect on the upstream regulators c/ebpbeta and c/ebpdelta.

NCOR1 (Nuclear receptor corepressor 1) represses the expression of PPARG by transcriptional regulation.
  Evidence (PMID 22395773; Homo sapiens): In differentiated adipocyte cell lines, SIRT1 inhibits adipogenesis and enhances fat mobilization through lipolysis by suppressing the activity of PPARγ. SIRT1 achieves this by promoting the assembly of a corepressor complex, involving NCoR1 and SMRT, on the promoters of PPARγ target genes to repress their transcription.

NCOR2 (Nuclear receptor corepressor 2) represses the expression of PPARG by transcriptional regulation.
  Evidence (PMID 22395773; Homo sapiens): In differentiated adipocyte cell lines, SIRT1 inhibits adipogenesis and enhances fat mobilization through lipolysis by suppressing the activity of PPARγ. SIRT1 achieves this by promoting the assembly of a corepressor complex, involving NCoR1 and SMRT, on the promoters of PPARγ target genes to repress their transcription.

Noncanonical PRC1 (complex: SKP1, BCOR, RNF2, PCGF1) represses the expression of PPARG by transcriptional regulation (indirect).
  Evidence (PMID 25533466; Mus musculus, 3T3-L1 cell): We concluded that FBXL10 recruits the noncanonical PRC1 complex to directly repress Cdk1, Uhrf1, and Pparg that may account for the FBXL10-mediated inhibition of adipogenesis.

SIRT1 (NAD-dependent protein deacetylase sirtuin-1) represses the expression of PPARG by transcriptional regulation.
  Evidence (PMID 21633182; Homo sapiens): Interestingly, SIRT1 suppresses PPARγ but activates PGC-1α , and thus affects the clock network through multiple mechanisms.

TSC22D3 (TSC22 domain family protein 3) represses the expression of PPARG by transcriptional regulation (indirect).
  Evidence (PMID 12671681; Mus musculus, 3T3-L1 cell): In this study, we showed that GILZ, which is transcriptionally induced by GCs, inhibits the transcription of the PPAR-γ2 gene and blocks adipocyte differentiation

MDM2 (E3 ubiquitin-protein ligase Mdm2) destabilizes PPARG by ubiquitination.
  Evidence (PMID 26718225; Homo sapiens, SW-480 cell): Here, we found that nuclear EGFR induced phosphorylation of PPARγ at Tyr-74 leading to PPARγ ubiquitination and degradation by mouse double minute 2 (MDM2) ubiquitin ligase.

TRIM27 (Zinc finger protein RFP) destabilizes PPARG by ubiquitination.
  Evidence (PMID 33385414; Homo sapiens): Mechanically, TRIM27 ubiquitinates and degrades PPARgamma, following induces cleaved Caspase-3 and IL-1beta expression.